hsa-miR-197-3p
Homo sapiens, DIANA-TarBase

Experimentally supported targets (32):
ACVR1B, ARMC1, ATP6V0E1, ATP8A1, BTAF1, CANX, DVL3, HSPD1, IARS2, IPO7, KCTD3, LLGL1, MED13, METTL4, MTA2, MYO1E, NUS1, PCNX3, POLR2A, RAB12, RAD23B, RAP2A, ROCK1, RPL22, SECISBP2,
SEPTIN8, SEPTIN9, SH3BP2, SRCAP, TUBGCP6, ZNF397, ZYG11B
